Organism: Edwardsiella ictaluri (strain 93-146)

Sub-pathway: CDP-diacylglycerol from sn-glycerol 3-phosphate
Step 1 of 3: Glycerol-3-phosphate acyltransferase, gene plsB (NT01EI_0225), UniProt C5B706, EC 2.3.1.15
  sn-glycerol 3-phosphate + an acyl-CoA = a 1-acyl-sn-glycero-3-phosphate + CoA [RHEA:15325]
  Location: Cell inner membrane; Peripheral membrane protein; Cytoplasmic side
  Evidence for the pathway: by sequence model

Pathway: CDP-diacylglycerol biosynthesis (phospholipid metabolism) in Edwardsiella ictaluri (strain 93-146).
